MNXR122890: diamine oxidase

Reaction: diamine (MNXM50336) + O2 (MNXM735438) + H2O (WATER) = NH4(+) (MNXM729302) + a monoamine (MNXM731503) + H2O2 (MNXM732620)
Not balanced or not checked.
EC numbers: 1.4.3.22 (diamine oxidase)

The same reaction in each source database:
- MetaCyc RXN-9599: a diamine + H2O + dioxygen => a monoamine + ammonium + hydrogen peroxide
